Relations of Homo sapiens PTPN3 in Comparative Toxicogenomics Database, through Pathway Commons
Gene-to-gene relations here were derived automatically, often by joining two papers through a shared chemical. They need not mean that one gene acts on the other.

PTPN3 has its expression controlled by NOG [PMID 27188386].
PTPN3 has its state changed by EGFR [PMID 28739874]; MAPK12 [PMID 15851477, 20332238, 22730326, 25314968, 26079946, 28739874].
PTPN3 is affected by (-)-demecolcine [PMID 23649840]; (-)-epigallocatechin 3-gallate [PMID 22079256]; CGP 52608 [PMID 28238834]; Copper [PMID 20971185]; FR900359 [PMID 37730182]; Lactic Acid [PMID 30851411]; N(6)-dimethylallyladenine [PMID 16129123]; N(alpha)-methyl-L-tryptophan [PMID 31054353]; Vincristine [PMID 23649840]; aflatoxin B1 [PMID 27153756]; all-trans-retinoic acid [PMID 15498508, 16129123, 21934132, 33167477]; amiodarone [PMID 19774075]; aristolochic acid A [PMID 33212167]; belinostat [PMID 27188386]; benzene-1,2,4-triol [PMID 24530881]; benzo[a]pyrene [PMID 21839799, 27901495, 30453624]; bis(2-ethylhexyl) phthalate [PMID 31163220]; bisphenol A [PMID 31601247]; butanal [PMID 26079696]; caffeine [PMID 35688186]; calcitriol [PMID 16129123, 26485663]; carmustine [PMID 15980968]; cisplatin [PMID 27392435]; clothianidin [PMID 29044138]; copper(II) sulfate [PMID 19549813].
PTPN3 is affected by coumarin [PMID 35688186]; crotonaldehyde [PMID 20471460]; cyclosporin A [PMID 25562108, 27989131]; dorsomorphin [PMID 27188386]; doxorubicin [PMID 29803840]; entinostat [PMID 27188386]; ethanol [PMID 28986285]; ivermectin [PMID 32959892]; lapatinib [PMID 28739874]; methyl methanesulfonate [PMID 23649840]; methylmercury chloride [PMID 28001369]; paracetamol [PMID 21420995, 22230336, 29067470]; pirfenidone [PMID 28739874]; potassium chromate [PMID 22079256]; rotenone [PMID 29955902]; sunitinib [PMID 31533062]; tamibarotene [PMID 15498508]; temozolomide [PMID 31758290]; triclosan [PMID 30510588]; valproic acid [PMID 19101580, 23179753, 24935251, 25979313, 26272509, 27188386 and 2 more].
PTPN3 is in a complex with EGFR; RORA.